Pathway figure: Innate Immune Sensing of DNA
Paper: Innate Immune Sensing of DNA. Shruti Sharma, et al. PLoS Pathog. 2011 Apr;7(4):e1001310. PMC3080846, F1
Text mining of the figure suggests these Homo sapiens genes: AIM2, MYD88, TLR9, MAVS, CTNNB1, TRAF3, TREX1
Text mining of the figure suggests these Mus musculus genes: Aim2, Myd88, Tlr9, Mavs, Ctnnb1, Traf3, Prol1, Trex1, Ifna

Caption: (A) Cytosolic DNA from invading viruses and bacteria engage and activate AIM2 binding to the adaptor ASC. ASC mediates caspase-1-dependent pro-IL-1β/pro-IL-18 cleavage and secretion of their bioactive forms, IL-1β and IL-18. IL-1β and IL-18 are significant mediators of inflammatory responses to infection. (B) Four known cytosolic sensors are represented here. Lrrfip1 recognized viral DNA as well as RNA to induce IFNβ via a β-catenin-IRF3 transactivator pathway independently of the kinase TBK1. DAI can bind double-stranded B-form and atypical Z-form DNA to induce TBK1-IRF3-dependent IFNβ production. Evidence for the role of adaptors MAVS/STING in these pathways is lacking. IFI16 can directly bind viral DNA via its HIN200 domains and initiate IFNβ induction in a STING-TBK1- and IRF3-dependent manner. RNA polymerase III (Pol III) generates 5′ tri-phosphate RNA that is a ligand for RIG-I. RIG-I signals via the adaptor MAVS, subsequently activating ubiquitin ligase TRAF3 and subsequently TBK1 and IRF3. The ubiquitin binding protein RNF5 inhibits STING activation by targeting it to the proteasome, while TREX1 inhibits/prevents IFNβ production by degrading DNA substrate. (C) The receptor for advanced glycated end products (RAGE) and HMGB1 can bind extracellular CpG-rich DNA and transport it to a TLR9-positive compartment. Here, it is recognized by TLR9 and signals via MyD88 and the IKK kinase, IKKα, and IRF7 in pDCs to induce IFNα production. The cytosolic DExD/H box helicases DHX9/DHX36 can recognize cytosolic CpG DNA and initiate signaling to IRF7 via MyD88.
